pimeloyl-CoA synthetase (pauA, PA1017)

Organism: Pseudomonas aeruginosa PAO1
Location: Cytoplasmic
General function: cofactor biosynthetic process
Specific function: cofactor binding, ATP binding, metal ion binding

Reactions:
pimelate + ATP + coenzyme A => pimeloyl-CoA + AMP + diphosphate

Gene Ontology:
Function: cofactor binding; ATP binding; metal ion binding
Process: cofactor biosynthetic process